Automatic matches of the figure's words to Homo sapiens gene names (unchecked): EGFR, PTEN, TGFA, GRB2

Caption: Showing the role of the epidermal growth factor receptor (EGFR) pathway in lung cancer. epidermal growth factor (EGF), transforming growth factor (TGFα), Growth factor receptor-bound protein 2 (Grb2), son of sevenless (SOs), Mitogen-activated protein kinase (MAPK) and signal transducer and activator of transcription (STAT).
Paper: Signaling Pathway Inhibitors, miRNA, and Nanocarrier-Based Pharmacotherapeutics for the Treatment of Lung Cancer: A Review. Shadab Md, et al. Pharmaceutics. 2021 Dec;13(12):2120. PMC8708027, F1
Pathway figure: Signaling Pathway Inhibitors, miRNA, and Nanocarrier-Based Pharmacotherapeutics for the Treatment of Lung Cancer: A Review
